ModelSEED biochemistry: compounds

beta-L-idopyranuronate (cpd32792): formula C6H9O7, charge -1, mass 193.133; SMILES O=C([O-])[C@@H]1O[C@H](O)[C@H](O)[C@@H](O)[C@@H]1O; InChIKey AEMOLEFTQBMNLQ-URDJKYRMSA-M; MetaCyc CPD-21254
4-nitrophenyl-alpha-D-mannopyranoside (cpd32794): formula C12H15NO8, charge 0, mass 301.252; SMILES O=[N+]([O-])c1ccc(O[C@H]2O[C@H](CO)[C@@H](O)[C@H](O)[C@@H]2O)cc1; InChIKey IFBHRQDFSNCLOZ-GCHJQGSQSA-N; synonyms p-nitrophenyl-alpha-D-mannopyranoside; pNPalphaMan; MetaCyc CPD-20284; reaction: H2O + 4-nitrophenyl-alpha-D-mannopyranoside <=> D-Mannose + PNP (rxn58994)
Cubicin (cpd32795): formula C72H98N17O26, charge -3, mass 1617.664; SMILES CCCCCCCCCC(=O)N[C@@H](Cc1c[nH]c2ccccc12)C(=O)N[C@@H](CC(N)=O)C(=O)N[C@@H](CC(=O)[O-])C(=O)N[C@@H]1C(=O)NCC(=O)N[C@@H](CCC[NH3+])C(=O)N[C@@H](CC(=O)[O-])C(=O)N[C@H](C)C(=O)N[C@@H](CC(=O)[O-])C(=O)NCC(=O)N[C@H](CO)C(=O)N[C@@H]([C@H](C)CC(=O)[O-])C(=O)N[C@@H](CC(=O)c2ccccc2N)C(=O)O[C@@H]1C; InChIKey DOAKLVKFURWEDJ-RWDRXURGSA-K; synonyms daptomycin; MetaCyc CPD-19319
(+)-epiafzelechin (cpd32796): formula C15H14O5, charge 0, mass 274.273; SMILES Oc1ccc([C@@H]2Oc3cc(O)cc(O)c3C[C@@H]2O)cc1; InChIKey RSYUFYQTACJFML-ZFWWWQNUSA-N; synonyms (2S,3S)-epiafzelechin; MetaCyc CPD-19099; reaction: 2 NADP + (+)-epiafzelechin <=> 2 NADPH + 2 H+ + Pelargonidin (rxn48092)
7,8-dihydroxyflavone (cpd32801): formula C15H9O4, charge -1, mass 253.234; SMILES O=c1cc(-c2ccccc2)oc2c(O)c([O-])ccc12; InChIKey COCYGNDCWFKTMF-UHFFFAOYSA-M; MetaCyc CPD-21292
dTDP-mycinose (cpd32802): formula C18H28N2O15P2, charge -2, mass 574.371; SMILES CO[C@@H]1[C@H](O)[C@@H](C)O[C@H](OP(=O)([O-])OP(=O)([O-])OC[C@H]2O[C@@H](n3cc(C)c(=O)[nH]c3=O)C[C@@H]2O)[C@@H]1OC; InChIKey NBVUJDXFOLFBEO-YDJFNXQTSA-L; MetaCyc CPD-15927
isourolithin B (cpd32804): formula C13H8O3, charge 0, mass 212.204; SMILES O=c1oc2ccccc2c2cc(O)ccc12; InChIKey PQRKYQMDMPOUCW-UHFFFAOYSA-N; MetaCyc CPD-20720
pyrroindomycin B (cpd32805): formula C60H78ClN4O15, charge -1, mass 1131.755; SMILES CCC1CC2(C)C=C(C(=O)[O-])C(C)CC23NC(=O)[C-](C(=O)C2(C)C(C=CC4C(OC5CC(OC6CC(C)(O)C(OC7CC(OC(=O)c8cc9c([nH]8)[nH]c8ccc(Cl)cc89)C([NH3+])C(C)O7)C(C)O6)C(C)CO5)CCCC42)CC1O)C3=O; InChIKey MOTXMEXBBHNNDK-UHFFFAOYSA-N; MetaCyc CPD-20611
cytomycin (cpd32806): formula C17H23N7O5, charge 0, mass 405.413; SMILES CN1CCC(CC(=O)N[C@H]2C=C[C@H](n3ccc(N)nc3=O)O[C@@H]2C(=O)[O-])[NH+]=C1N; InChIKey NXYZPLILSHUEBR-LBLJTAPMSA-N; MetaCyc CPD-17174
phosphatidylserine (1-palmitoyl, 2-palmitoleoyl) (cpd32807): formula C38H71NO10P, charge -1, mass 732.953; SMILES CCCCCC/C=C\CCCCCCCC(=O)O[C@H](COC(=O)CCCCCCCCCCCCCCC)COP(=O)([O-])OC[C@H]([NH3+])C(=O)[O-]; InChIKey SQYNOJCBJMSMAA-DPQCVDONSA-M; MetaCyc CPD-18363
5,8,11,14-eicosatetraynoate (cpd32808): formula C20H23O2, charge -1, mass 295.4; SMILES CCCCCC#CCC#CCC#CCC#CCCCC(=O)[O-]; InChIKey MGLDCXPLYOWQRP-UHFFFAOYSA-M; synonyms 5,8,11,14-eicosatetraynoic acid; 5,8,11,14-icosatetraynoate; eicosatetranoic acid; icosa-5,8,11,14-tetraynoic acid; octadehydroarachidonic acid; MetaCyc CPD-14769
fusicoccin H (cpd32809): formula C26H42O9, charge 0, mass 498.612; SMILES CC(C)C1=C2[C@@H](O[C@H]3O[C@H](CO)[C@@H](O)[C@H](O)[C@H]3O)[C@H](O)[C@H](C)[C@@H]3CC[C@H](CO)/C3=C/[C@@]2(C)[C@@H](O)C1; InChIKey FWRFNWPJPOPNDJ-ZVJICWHTSA-N; MetaCyc CPD-16840
2,3,4,5-tetrabromo-1H-pyrrole (cpd32810): formula C4HBr4N, charge 0, mass 382.675; SMILES Brc1[nH]c(Br)c(Br)c1Br; InChIKey MIIWISWSCMVZHG-UHFFFAOYSA-N; MetaCyc CPD-20567
polymyxin B4 (cpd32811): formula C54H99N16O13, charge 5, mass 1180.475; SMILES CCCCCCC(=O)N[C@@H](CC[NH3+])C(=O)N[C@H](C(=O)N[C@@H](CC[NH3+])C(=O)N[C@H]1CCNC(=O)[C@H]([C@@H](C)O)NC(=O)[C@H](CC[NH3+])NC(=O)[C@H](CC[NH3+])NC(=O)[C@H](CC(C)C)NC(=O)[C@@H](Cc2ccccc2)NC(=O)[C@H](CC[NH3+])NC1=O)[C@@H](C)O; InChIKey DFEINBRRTFYPQB-KOEMQTGPSA-S; MetaCyc CPD-20060
beta-D-galactosamine 6-phosphate (cpd32812): formula C6H13NO8P, charge -1, mass 258.144; SMILES [NH3+][C@@H]1[C@@H](O)[C@@H](O)[C@@H](COP(=O)([O-])[O-])O[C@H]1O; InChIKey XHMJOUIAFHJHBW-VFUOTHLCSA-M; MetaCyc CPD-21484
PTK-0796 (cpd32813): formula C29H41N4O7, charge 1, mass 556.658; SMILES CN(C)c1cc(C[NH2+]CC(C)(C)C)c(O)c2c1C[C@H]1C[C@H]3[C@H]([NH+](C)C)C([O-])=C(C(N)=O)C(=O)[C@@]3(O)C(O)=C1C2=O; InChIKey JEECQCWWSTZDCK-IQZGDKDPSA-O; synonyms omadacycline; MetaCyc CPD-19265
3-amino-3,6-dideoxy-alpha-D-glucopyranose (cpd32814): formula C6H14NO4, charge 1, mass 164.181; SMILES C[C@H]1O[C@H](O)[C@H](O)[C@@H]([NH3+])[C@@H]1O; InChIKey OINCELAOJGBMQV-RXRWUWDJSA-O; synonyms 3-amino-3,6-dideoxy-alpha-D-glucose; MetaCyc CPD-15600
5-methoxybenzimidazolyl cobamide (cpd32815): formula C71H98CoN18O18P, charge 0, mass 1581.569; SMILES COc1ccc2c(c1)[n+]1cn2[C@H]2O[C@H](CO)[C@@H](OP(=O)([O-])O[C@H](C)CNC(=O)CC[C@@]3(C)C4=C(C)C5=[N+]6C(=CC7=[N+]8C(=C(C)C9=[N+]%10[C@@](C)([C@@H]([C@@H]3CC(N)=O)[N]4[Co-3]68%101[CH2][C@H]1O[C@@H](n3cnc4c(N)ncnc43)[C@H](O)[C@@H]1O)[C@@](C)(CC(N)=O)[C@@H]9CCC(N)=O)[C@@](C)(CC(N)=O)[C@@H]7CCC(N)=O)C(C)(C)[C@@H]5CCC(N)=O)[C@H]2O; InChIKey ZPZDVGOAUUJCKH-AQBUFCLLSA-L; synonyms Coalpha-[alpha-(5-methoxybenzimidazolyl)]-Cobeta-adenosylcobamide; adenosyl factor IIIm; MetaCyc CPD-20847; reaction: H2O + 5-methoxybenzimidazolylcobamide <=> Phosphate + 5-methoxybenzimidazolyl cobamide (rxn46981)
(7S)-7-(1H-Indol-3-ylmethyl)quinazolino[3,2-d][1,4]benzodiazepine-6,9(7H,14H)-dione (cpd32816): formula C25H18N4O2, charge 0, mass 406.443; SMILES O=C1Nc2ccccc2-c2nc3ccccc3c(=O)n2[C@H]1Cc1c[nH]c2ccccc12; InChIKey TTYFXJZDLYVOTG-QFIPXVFZSA-N; synonyms asperlicin D; MetaCyc CPD-17022; reaction: 3 ATP + L-Tryptophan + 2 Anthranilate => H2O + 3 PPi + 3 AMP + H+ + (7S)-7-(1H-Indol-3-ylmethyl)quinazolino[3,2-d][1,4]benzodiazepine-6,9(7H,14H)-dione (rxn42162)
aldehydo-L-fucose (cpd32817): formula C6H12O5, charge 0, mass 164.158; SMILES C[C@H](O)[C@@H](O)[C@@H](O)[C@H](O)C=O; InChIKey PNNNRSAQSRJVSB-KCDKBNATSA-N; MetaCyc CPD-15619; reaction: aldehydo-L-fucose <=> L-Fucose (rxn41892)
illudacetalate (cpd32820): formula C18H23O6, charge -1, mass 335.376; SMILES COc1c2c(c(C(=O)[O-])c3c1[C@H](OC)O[C@@H](OC)C3)CC(C)(C)C2; InChIKey RZSOTTOBLQOTKG-SJKOYZFVSA-M; synonyms illudacetalic acid; MetaCyc CPD-20154
spongiadioxin B (cpd32829): formula C12H3Br4O3, charge -1, mass 515.778; SMILES [O-]c1c(Br)c(Br)cc2c1Oc1cc(Br)cc(Br)c1O2; InChIKey OKZDDAYLOUDZAH-UHFFFAOYSA-M; MetaCyc CPD-20604
a-xglc-HEX-1:5 (cpd32832): MetaCyc A-XGLC-HEX-1:5
cinerulose A (cpd32833): formula C6H10O3, charge 0, mass 130.143; SMILES C[C@@H]1O[C@H](O)CCC1=O; InChIKey COVKNBOLMSOOOY-NJGYIYPDSA-N; MetaCyc CPD-15810
1,18-octadecane-diol (cpd32834): formula C18H38O2, charge 0, mass 286.497; SMILES OCCCCCCCCCCCCCCCCCCO; InChIKey LUUFSCNUZAYHAT-UHFFFAOYSA-N; synonyms octadecane-1,18-diol; MetaCyc CPD-17643; reaction: 2 NADPH + 2 H+ + 18-hydroxy-octadecanoyl-CoA <=> 2 NADP + CoA + 1,18-octadecane-diol (rxn42300)
20-hydroxy-prefusarin (open ring form) (cpd32836): formula C22H33NO5, charge 0, mass 391.506; SMILES C\C=C(/C=C(C)/C=C(C)/C=C/C=C(\C)C(=O)CC(=O)NC(CO)CCO)CO; InChIKey XAQPTFWOZFYBOH-NXHKTFJCSA-N; MetaCyc CPD-18068
(4R,5R)-3,4,5-trihydroxy-5-(hydroxymethyl)-2-methoxycyclohex-2-en-1-one (cpd32838): formula C8H11O6, charge -1, mass 204.179; SMILES COC1=C([O-])[C@H](O)[C@](O)(CO)CC1=O; InChIKey KENOUOLPKKQXMX-JGVFFNPUSA-M; synonyms gadusol; MetaCyc CPD-18772; reaction: S-Adenosyl-L-methionine + 1,4,5-trihydroxy-5-hydroxymethyl-cyclohex-1-en-3-one <=> S-Adenosyl-homocysteine + H+ + (4R,5R)-3,4,5-trihydroxy-5-(hydroxymethyl)-2-methoxycyclohex-2-en-1-one (rxn45663)
1-hydroxy-2-naphthoyl-CoA (cpd32839): formula C32H38N7O18P3S, charge -4, mass 933.67; SMILES CC(C)(COP(=O)([O-])OP(=O)([O-])OC[C@H]1O[C@@H](n2cnc3c(N)ncnc32)[C@H](O)[C@@H]1OP(=O)([O-])[O-])[C@@H](O)C(=O)NCCC(=O)NCCSC(=O)c1ccc2ccccc2c1O; InChIKey ZHSLHXZSNOSMQG-HSJNEKGZSA-J; MetaCyc CPD0-2531
agmatidine (cpd32841): formula C14H27N7O4, charge 2, mass 357.412; SMILES NC(=[NH2+])NCCCCN=c1[nH+]c(N)ccn1[C@@H]1O[C@H](CO)[C@@H](O)[C@H]1O; InChIKey NHQSDCRALZPVAJ-HJQYOEGKSA-P; MetaCyc CPD-18267; reaction: Agmatine + Cytidine => H2O + agmatidine (rxn41881)
C90 dolichol phosphate (cpd32842): formula C90H147O4P, charge -2, mass 1324.123; SMILES CC(C)=CCC/C(C)=C/CC/C(C)=C/CC/C(C)=C\CC/C(C)=C\CC/C(C)=C\CC/C(C)=C\CC/C(C)=C\CC/C(C)=C\CC/C(C)=C\CC/C(C)=C\CC/C(C)=C\CC/C(C)=C\CC/C(C)=C\CC/C(C)=C\CC/C(C)=C\CC/C(C)=C\CCC(C)CCOP(=O)([O-])[O-]; InChIKey ARQBBJRACAMIIX-DNHVWNSXSA-L; synonyms dolichol-18 phosphate; MetaCyc CPD-17831
(gamma-glutamylcysteine-S-yl)-bimane (cpd32843): formula C18H23N4O7S, charge -1, mass 439.462; SMILES Cc1c(C)n2c(CSC[C@H](NC(=O)CC[C@H]([NH3+])C(=O)[O-])C(=O)[O-])c(C)c(=O)n2c1=O; InChIKey GDOCADMPVSPYIX-RYUDHWBXSA-M; MetaCyc CPD-21164; reaction: H2O + (glutathion-S-yl)-bimane <=> Glycine + (gamma-glutamylcysteine-S-yl)-bimane (rxn43109)
imG (cpd32844): formula C14H17N5O5, charge 0, mass 335.319; SMILES Cc1cn2c(=O)c3ncn([C@@H]4O[C@H](CO)[C@@H](O)[C@H]4O)c3n(C)c2n1; InChIKey JCZSFCLRSONYLH-QYVSTXNMSA-N; synonyms wyosine; MetaCyc CPD-15387
9-({(2E)-4-[(2S,3R,4R,5S)-3,4-dihydroxy-5-({(2S,3S)-3-[(2S,3S)-3-hydroxybutan-2-yl]oxiran-2-yl}methyl)tetrahydro-2H-pyran-2-yl]-3-methylbut-2-enoyl}oxy)nonanoate (cpd32845): formula C26H43O9, charge -1, mass 499.62; SMILES C/C(=C\C(=O)OCCCCCCCCC(=O)[O-])C[C@@H]1OC[C@H](CC2OC2[C@@H](C)[C@H](C)O)[C@@H](O)[C@H]1O; InChIKey MINDHVHHQZYEEK-DLURDGGASA-M; synonyms pseudomonate A; MetaCyc CPD0-2581; reaction: NADP + 9-({(2E)-4-[(2S,3R,4R,5S)-3,4-dihydroxy-5-({(2S,3S)-3-[(2S,3S)-3-hydroxybutan-2-yl]oxiran-2-yl}methyl)tetrahydro-2H-pyran-2-yl]-3-methylbut-2-enoyl}oxy)nonanoate <=> NADPH + H+ + mupirocin F1 (rxn46150)
UDP-solosamine (cpd32849): formula C22H29N4O19P2, charge -3, mass 715.434; SMILES CC(=O)N[C@H]1[C@@H](OP(=O)([O-])OP(=O)([O-])OC[C@H]2O[C@@H](n3ccc(=O)[nH]c3=O)[C@H](O)[C@@H]2O)O[C@@H](C)[C@H](NC(=O)CCC(=O)C(=O)[O-])[C@@H]1O; InChIKey WAFROVLSXQEOIX-XXUJKASMSA-K; MetaCyc CPD-19698; reaction: ATP + 2-Oxoglutarate + UDP-4-amino-4,6-dideoxy-N-acetyl-beta-L-altrosamine <=> ADP + Phosphate + H+ + UDP-solosamine (rxn44257)
3,14'-bihispidinyl (cpd32850): formula C26H16O10, charge -2, mass 488.406; SMILES O=c1cc([O-])cc(/C=C/c2cc(O)c(O)cc2-c2c([O-])cc(/C=C/c3ccc(O)c(O)c3)oc2=O)o1; InChIKey FGWGTWIARJXADL-CLLRDSTBSA-L; MetaCyc CPD-20620; reaction: H2O2 + 2 2-[2-(3,4-dihydroxyphenyl)ethenyl]-6-hydroxy-pyran-4-one => 2 H2O + 3,14'-bihispidinyl (rxn45563)
MIPC-D (t18:0/2,3-OH-26:0) (cpd32851): formula C56H109NO19P, charge -1, mass 1131.446; SMILES CCCCCCCCCCCCCCCCCCCCCCC[C@@H](O)[C@H](O)C(=O)N[C@@H](COP(=O)([O-])O[C@@H]1[C@H](O)[C@H](O)[C@@H](O)[C@H](O)[C@H]1OC1O[C@H](CO)[C@@H](O)[C@H](O)[C@@H]1O)[C@H](O)[C@H](O)CCCCCCCCCCCCCC; InChIKey CDDZETQXNQBXOI-MKKPDJAXSA-M; synonyms Man-1-2-Ins-1-P-Cer(t18:0/2,3-OH-26:0); mannosylinositol phosphorylceramide D; mannosylinositol phosphorylceramide D (C26); MetaCyc CPD-16396
1,2,3,4-tetrahydro-1-naphthalenamine (cpd32852): formula C10H14N, charge 1, mass 148.227; SMILES [NH3+]C1CCCc2ccccc21; InChIKey JRZGPXSSNPTNMA-UHFFFAOYSA-O; synonyms 1-aminotetralin; MetaCyc CPD-14700
(2S,5S)-hexane-2,5-diol (cpd32853): formula C6H14O2, charge 0, mass 118.175; SMILES C[C@H](O)CC[C@H](C)O; InChIKey OHMBHFSEKCCCBW-WDSKDSINSA-N; synonyms (2S,5S)-hexanediol; MetaCyc CPD-15522; reaction: 2 NADP + (2S,5S)-hexane-2,5-diol <=> 2 NADPH + 2 H+ + 2,5-hexanedione (rxn44090)
bryostatin 1 (cpd32854): formula C47H68O17, charge 0, mass 905.044; SMILES CCC/C=C/C=C/C(=O)O[C@H]1/C(=C/C(=O)OC)C[C@H]2C[C@H]([C@@H](C)O)OC(=O)C[C@H](O)C[C@@H]3C[C@H](OC(C)=O)C(C)(C)[C@](O)(C[C@@H]4C/C(=C/C(=O)OC)C[C@H](/C=C/C(C)(C)[C@]1(O)O2)O4)O3; InChIKey MJQUEDHRCUIRLF-TVIXENOKSA-N; MetaCyc CPD-21475
phenylarsenious oxide (cpd32855): formula C6H5AsO, charge 0, mass 168.026; SMILES O=[As]c1ccccc1; InChIKey BQVCCPGCDUSGOE-UHFFFAOYSA-N; synonyms PhAsO; MetaCyc CPD-19602